Signalling family: Signaling by Chemokines
Organism: Homo sapiens
Source: CellPhoneDB v5

Ligand -> receptor pairs (+ joins subunits):
1. CCL24 -> CCR3 (ligand-receptor; PMID 24218476)
2. CCL21 -> CCR7 (ligand-receptor; PMID 24218476)
3. CCL21 -> ACKR4 (ligand-receptor; PMID 24218476)
4. CCL22 -> DPP4 (ligand-receptor; PMID 24218476)
5. CCL22 -> CCR4 (ligand-receptor; PMID 24218476)
6. CXCL11 -> ACKR3 (ligand-receptor)
7. CXCL11 -> DPP4 (ligand-receptor; PMID 24218476)
8. CXCL11 -> CXCR3 (ligand-receptor; PMID 24218476)
9. CCL25 -> CCR9 (ligand-receptor; PMID 24218476)
10. CCL25 -> ACKR4 (ligand-receptor; PMID 24218476)
11. CCL16 -> CCR1 (ligand-receptor; PMID 24218476)
12. CCL16 -> CCR2 (ligand-receptor; PMID 24218476)
13. CCL16 -> CCR8 (ligand-receptor)
14. CCL16 -> HRH4 (ligand-receptor; PMID 15265943)
15. CXCL13 -> CXCR5 (ligand-receptor; PMID 24218476)
16. CXCL13 -> ACKR4 (ligand-receptor; PMID 24218476)
17. CXCL14 -> CXCR4 (ligand-receptor; PMID 32212206)
18. PPBP -> CXCR1 (ligand-receptor; PMID 24218476)
19. PPBP -> CXCR2 (ligand-receptor; PMID 24218476)
20. CXCL10 -> DPP4 (ligand-receptor; PMID 24218476)
21. CXCL10 -> CXCR3 (ligand-receptor; PMID 24218476)
22. CXCL1 -> CXCR1 (ligand-receptor; PMID 24218476)
23. CXCL1 -> CXCR2 (ligand-receptor; PMID 24218476)
24. CXCL1 -> ACKR1 (ligand-receptor; PMID 24218476)
25. CXCL8 -> CXCR1 (ligand-receptor; PMID 24218476)
26. CXCL8 -> CXCR2 (ligand-receptor; PMID 24218476)
27. CXCL8 -> ACKR1 (ligand-receptor; PMID 24218476)
28. CCL3 -> ACKR2 (ligand-receptor; PMID 24218476)
29. CCL3 -> CCR1 (ligand-receptor; PMID 24218476)
30. CCL3 -> CCR3 (ligand-receptor; PMID 24218476)
31. CCL3 -> CCR5 (ligand-receptor; PMID 15251452)
32. CCL4 -> ACKR2 (ligand-receptor; PMID 24218476)
33. CCL4 -> CCR5 (ligand-receptor)
34. CCL2 -> ACKR2 (ligand-receptor; PMID 24218476)
35. CCL2 -> CCR2 (ligand-receptor; PMID 24218476)
36. CCL2 -> ACKR1 (ligand-receptor; PMID 24218476)
37. CCL5 -> ACKR2 (ligand-receptor; PMID 24218476)
38. CCL5 -> GPR75 (ligand-receptor)
39. CCL5 -> CCR1 (ligand-receptor; PMID 24218476)
40. CCL5 -> CCR3 (ligand-receptor; PMID 24218476)
41. CCL5 -> CCR4 (ligand-receptor; PMID 24218476)
42. CCL5 -> CCR5 (ligand-receptor; PMID 24218476)
43. CCL5 -> ACKR1 (ligand-receptor; PMID 24218476)
44. CCL3L1 -> CCR1 (ligand-receptor; PMID 24218476)
45. CCL3L1 -> CCR3 (ligand-receptor; PMID 24218476)
46. CXCL2 -> CXCR2 (ligand-receptor; PMID 24218476)
47. CXCL2 -> DPP4 (ligand-receptor; PMID 24218476)
48. CXCL3 -> CXCR2 (ligand-receptor; PMID 24218476)
49. CCL1 -> CCR8 (ligand-receptor; PMID 24218476)
50. CXCL5 -> CXCR1 (ligand-receptor; PMID 24218476)
51. CXCL5 -> CXCR2 (ligand-receptor; PMID 24218476)
52. CXCL12 -> DPP4 (ligand-receptor; PMID 24218476)
53. CXCL12 -> CXCR4 (ligand-receptor; PMID 24218476)
54. CCL11 -> ACKR2 (ligand-receptor; PMID 24218476)
55. CCL11 -> DPP4 (ligand-receptor; PMID 24218476)
56. CCL11 -> CCR3 (ligand-receptor; PMID 24218476)
57. CCL23 -> FPR2 (ligand-receptor)
58. CCL23 -> CCR1 (ligand-receptor; PMID 24218476)
59. CCL18 -> CCR8 (ligand-receptor; PMID 24218476)
60. CX3CL1 -> CX3CR1 (ligand-receptor; PMID 24218476)
61. CCL20 -> CCR6 (ligand-receptor; PMID 24218476)
62. CCL8 -> ACKR2 (ligand-receptor; PMID 24218476)
63. CCL8 -> CCR1 (ligand-receptor; PMID 24218476)
64. CCL8 -> CCR2 (ligand-receptor; PMID 24218476)
65. CCL8 -> CCR3 (ligand-receptor; PMID 24218476)
66. CCL8 -> CCR5 (ligand-receptor; PMID 24218476)
67. CCL7 -> ACKR2 (ligand-receptor; PMID 24218476)
68. CCL7 -> CCR1 (ligand-receptor; PMID 24218476)
69. CCL7 -> CCR2 (ligand-receptor; PMID 24218476)
70. CCL7 -> CCR3 (ligand-receptor; PMID 24218476)
71. CCL7 -> CCR5 (ligand-receptor; PMID 24218476)
72. CXCL6 -> CXCR1 (ligand-receptor; PMID 24218476)
73. CXCL6 -> CXCR2 (ligand-receptor; PMID 24218476)
74. CXCL9 -> DPP4 (ligand-receptor; PMID 24218476)
75. CXCL9 -> CXCR3 (ligand-receptor; PMID 24218476)
76. CCL14 -> ACKR2 (ligand-receptor; PMID 24218476)
77. CCL14 -> CCR1 (ligand-receptor; PMID 24218476)
78. CCL14 -> CCR3 (ligand-receptor; PMID 24218476)
79. CCL15 -> CCR1 (ligand-receptor)
80. CCL15 -> CCR3 (ligand-receptor)
81. CCL17 -> CCR4 (ligand-receptor; PMID 24218476)
82. CCL13 -> ACKR2 (ligand-receptor; PMID 24218476)
83. CCL13 -> CCR2 (ligand-receptor; PMID 24218476)
84. CCL13 -> CCR3 (ligand-receptor; PMID 24218476)
85. CCL19 -> CCRL2 (ligand-receptor)
86. CCL19 -> CCR7 (ligand-receptor; PMID 24218476)
87. CCL19 -> ACKR4 (ligand-receptor; PMID 24218476)
88. CXCL16 -> CXCR6 (ligand-receptor)
89. CCL28 -> CCR10 (ligand-receptor)
90. CCL26 -> CCR1 (ligand-receptor; PMID 24218476)
91. CCL26 -> CCR2 (ligand-receptor; PMID 24218476)
92. CCL26 -> CCR3 (ligand-receptor; PMID 24218476)
93. CCL27 -> CCR10 (ligand-receptor; PMID 24218476)

Ligand-side genes: CCL1 (C-C motif chemokine 1); CCL11 (Eotaxin); CCL13 (C-C motif chemokine 13); CCL14 (C-C motif chemokine 14); CCL15 (C-C motif chemokine 15); CCL16 (C-C motif chemokine 16); CCL17 (C-C motif chemokine 17); CCL18 (C-C motif chemokine 18); CCL19 (C-C motif chemokine 19); CCL2 (C-C motif chemokine 2); CCL20 (C-C motif chemokine 20); CCL21 (C-C motif chemokine 21); CCL22 (C-C motif chemokine 22); CCL23 (C-C motif chemokine 23); CCL24 (C-C motif chemokine 24); CCL25 (C-C motif chemokine 25); CCL26 (C-C motif chemokine 26); CCL27 (C-C motif chemokine 27); CCL28 (C-C motif chemokine 28); CCL3 (C-C motif chemokine 3); CCL3L1 (C-C motif chemokine 3-like 1); CCL4 (C-C motif chemokine 4); CCL5 (C-C motif chemokine 5); CCL7 (C-C motif chemokine 7); CCL8 (C-C motif chemokine 8); CX3CL1 (Fractalkine); CXCL1 (Growth-regulated alpha protein); CXCL10 (C-X-C motif chemokine 10); CXCL11 (C-X-C motif chemokine 11); CXCL12 (Stromal cell-derived factor 1); CXCL13 (C-X-C motif chemokine 13); CXCL14 (C-X-C motif chemokine 14); CXCL16 (C-X-C motif chemokine 16); CXCL2 (C-X-C motif chemokine 2); CXCL3 (C-X-C motif chemokine 3); CXCL5 (C-X-C motif chemokine 5); CXCL6 (C-X-C motif chemokine 6); CXCL8 (Interleukin-8); CXCL9 (C-X-C motif chemokine 9); PPBP (Platelet basic protein)
Receptor genes: ACKR1 (Atypical chemokine receptor 1); ACKR2 (Atypical chemokine receptor 2); ACKR3 (Atypical chemokine receptor 3); ACKR4 (Atypical chemokine receptor 4); CCR1 (C-C chemokine receptor type 1); CCR10 (C-C chemokine receptor type 10); CCR2 (C-C chemokine receptor type 2); CCR3 (C-C chemokine receptor type 3); CCR4 (C-C chemokine receptor type 4); CCR5 (C-C chemokine receptor type 5); CCR6 (C-C chemokine receptor type 6); CCR7 (C-C chemokine receptor type 7); CCR8 (C-C chemokine receptor type 8); CCR9 (C-C chemokine receptor type 9); CCRL2 (C-C chemokine receptor-like 2); CX3CR1 (CX3C chemokine receptor 1); CXCR1 (C-X-C chemokine receptor type 1); CXCR2 (C-X-C chemokine receptor type 2); CXCR3 (C-X-C chemokine receptor type 3); CXCR4 (C-X-C chemokine receptor type 4); CXCR5 (C-X-C chemokine receptor type 5); CXCR6 (C-X-C chemokine receptor type 6); DPP4 (Dipeptidyl peptidase 4); FPR2 (N-formyl peptide receptor 2); GPR75 (Probable G protein-coupled receptor 75); HRH4 (Histamine H4 receptor)